Berzins2022 - Crypthecodinium cohnii medium scale model (BioModels MODEL2112300001): Galactose metabolism
Organism: Crypthecodinium cohnii
1 reaction.

reaction | equation | compartment | EC | gene rule | PMID
UGLT: UDPglucose--hexose-1-phosphate uridylyltransferase | UDP-glucose + alpha-D-Galactose 1-phosphate ⇌ UDP-alpha-D-galactose + D-Glucose 1-phosphate | cytoplasm | 2.7.7.12 | - | -